Organism: Homo sapiens

Steps in order:

Step 1. Binding
Equation: smurf1 + Smad7 → Smad7:smurf1/2 {form 1}
Location: extrinsic component of cytoplasmic side of plasma membrane
Where:
  smurf1: any of SMURF1
  Smad7: any of SMAD7
  Smad7:smurf1/2 {form 1} = complex of smurf1, Smad7
References, PMID: 11278251
Followed by: step 2

Step 2. Binding
Equation: TGF receptor complex {form 2} [integral component of plasma membrane] + Smad7:smurf1/2 {form 1} [extrinsic component of cytoplasmic side of plasma membrane] → (smad7:smurf1/2):TGF beta receptor I {form 2} [plasma membrane]
Where:
  TGF receptor complex {form 2} = complex of Type I receptor, Type II receptor
  Type I receptor: any of BMPR1B, ACVR1, TGFBR1, ACVR1B, BMPR1A, ACVRL1
  Type II receptor: any of TGFBR2, BMPR2, ACVR2B, ACVR2A, AMHR2
  (smad7:smurf1/2):TGF beta receptor I {form 2} = complex of Smad7:smurf1/2 {form 1}, TGF receptor complex {form 2}
References, PMID: 11278251
Followed by: step 3

Step 3. Ubiquitination reaction
Equation: TGF receptor complex {form 2} → TGF receptor complex_Ub
Location: integral component of plasma membrane
Catalysed by: smurf1 [extrinsic component of cytoplasmic side of plasma membrane]
Where:
  TGF receptor complex_Ub = complex of Type II receptor {ubiquitinated}, Type I receptor {ubiquitinated}
References, PMID: 11278251
Followed by: step 4

Step 4. Proteasome degradation
Equation: TGF receptor complex_Ub → (degraded)
Location: integral component of plasma membrane
Catalysed by: 26S proteasome [extrinsic component of cytoplasmic side of plasma membrane]
Where:
  26S proteasome: any of PSMC3, PSMA5, PSMD9, PSMD12, PSMD11, PSMB8, PSMD1, PSMD10, PSMA6, PSMD5, PSMA4, PSMA3, PSMA2, PSMA1, PSMB10, PSMB1, PSMB9, PSMC1, PSMC2, PSMD4, PSMC5, PSMB2, PSMB3, PSMD13, PSMD3, PSMD7, PSMD2, PSMB7, PSMC4, PSMB5, PSMB6, PSMB4, PSMA7, PSMD6, PSMD8
References, PMID: 11278251

Members (48): ACVR1, ACVR1B, ACVR2A, ACVR2B, ACVRL1, AMHR2, BMPR1A, BMPR1B, BMPR2, PSMA1, PSMA2, PSMA3, PSMA4, PSMA5, PSMA6, PSMA7, PSMB1, PSMB10, PSMB2, PSMB3, PSMB4, PSMB5, PSMB6, PSMB7, PSMB8, PSMB9, PSMC1, PSMC2, PSMC3, PSMC4, PSMC5, PSMD1, PSMD10, PSMD11, PSMD12, PSMD13, PSMD2, PSMD3, PSMD4, PSMD5, PSMD6, PSMD7, PSMD8, PSMD9, SMAD7, SMURF1, TGFBR1, TGFBR2

Pathway: TGF beta receptor complex degradation signaling ( TGF-beta_super_family_signaling_pathway(canonical) )
INOH (Pathway Commons 12) MI0018349

References, PMID: 11278251